SEED subsystem: CBSS-83333.1.peg.946

Functional roles, each with the reactions it catalyses.

Methylglyoxal synthase (EC 4.2.3.3)
  rxn00748: Glycerone-phosphate => Phosphate + 2-Oxopropanal

Class: Clustering-based subsystems